# Fibrate
KEGG drug group DG01547

Class:
- Hypolipidemic agent
- DG01946  Hypolipidemic agent
- DG01733  PPAR alpha agonist

Members:
- Clofibrate
- D00279  Clofibrate (JP19/USP/INN)  <JP>
- D01208  Aluminum clofibrate (JAN/INN)
- D07724  Magnesium clofibrate (INN)
- D01366  Bezafibrate (JP19/USAN/INN)  <JP>
- D00334  Gemfibrozil (JAN/USP/INN)  <US>
- Fenofibrate
- D00565  Fenofibrate (JP19/USP/INN)  <JP/US>
- D08890  Choline fenofibrate (USAN/INN)  <US>
- D01212  Simfibrate (JAN/INN)
- D07186  Ronifibrate (INN)
- D03521  Ciprofibrate (USAN/INN)
- D07187  Etofibrate (INN)
- D07188  Clofibride (INN)
- D10711  Pemafibrate (JAN)  <JP>
- D01300  Clinofibrate (JP19/INN)
- D04411  Halofenate (USAN/INN)
- D04736  Lifibrate (USAN/INN)
- D04737  Lifibrol (USAN/INN)
- D05102  Nafenopin (USAN/INN)
- D06102  Theofibrate (USAN); Etofylline clofibrate (INN)
- D06133  Tibric acid (USAN/INN)
- D06209  Treloxinate (USAN/INN)
- D07529  Binifibrate (INN)
- D07723  Clofibric acid (INN)
- D11579  Fenofibric acid
